MNXR153936: Glucuronidation of S-3-hydroxy ibuprofen

Reaction: 3-hydroxy S-ibuprofen (MNXM1091804) + UDP-alpha-D-glucuronate (MNXM1104890) = 3-hydroxy S-ibuprofen-glucuronide (MNXM1091805) + UDP (MNXM1102128)
Not balanced or not checked.
Compounds:
- 3-hydroxy S-ibuprofen (MNXM1091804; biggM:3hibup__S)
- UDP-alpha-D-glucuronate (MNXM1104890; chebi:58052), C15H19N2O18P2, charge -3, SMILES O=C1C=CN([C@@H]2O[C@H](COP(=O)([O-])OP(=O)([O-])O[C@H]3O[C@H](C(=O)[O-])[C@@H](O)[C@H](O)[C@H]3O)[C@@H](O)[C@H]2O)C(=O)N1
- 3-hydroxy S-ibuprofen-glucuronide (MNXM1091805; biggM:3hibupglu__S)
- UDP (MNXM1102128; chebi:58223), C9H11N2O12P2, charge -3, SMILES O=C1C=CN([C@@H]2O[C@H](COP(=O)([O-])OP(=O)([O-])[O-])[C@@H](O)[C@H]2O)C(=O)N1

The same reaction in each source database:
- BiGG 3HIBUP_SGLUhep (Glucuronidation of S-3-hydroxy ibuprofen): UDP C9H11N2O12P2 + 3-hydroxy S-ibuprofen-glucuronide = UDP-D-glucuronate + 3-hydroxy S-ibuprofen
